Curated chemical-gene interactions, Comparative Toxicogenomics Database
Organism: Rodentia

Interactions in context:
- the compound binds to and results in increased activity of NR1I3 protein (PMID 16054614)

Effects on cell and tissue processes:
- the compound results in increased positive regulation of intracellular estrogen receptor signaling pathway, in Uterus (PMID 30192161)

Compound: Estrone (MeSH D004970)
